methyllycaconitine
Homo sapiens, Comparative Toxicogenomics Database, MeSH C054634

Methyllycaconitine results in increased phosphorylation of protein:
- AKT1, MAPK1, MAPK3, MARCKS, MTOR (PMID 24012499)

Methyllycaconitine results in increased expression of protein:
- SRR (PMID 24012499)

Interactions in context:
- AKT1 mutant form inhibits the reaction [methyllycaconitine results in increased expression of SRR protein] (PMID 24012499)
- methyllycaconitine inhibits the reaction [4-(N-methyl-N-nitrosamino)-1-(3-pyridyl)-1-butanone results in increased phosphorylation of and results in increased activity of AKT1 protein] (PMID 12511591)
- [APP protein co-treated with methyllycaconitine] results in decreased secretion of APP protein (PMID 29341888)
- methyllycaconitine inhibits the reaction [Nicotine results in increased secretion of BDNF protein] (PMID 16790237)
- methyllycaconitine inhibits the reaction [Varenicline results in decreased expression of CDH5] (PMID 28842382)
- methyllycaconitine inhibits the reaction [SLURP1 protein results in increased expression of CHAT] (PMID 24365495)
- Carbachol inhibits the reaction [methyllycaconitine binds to and results in decreased activity of [CHRNA4 protein binds to CHRNB2 protein]] (PMID 14645658)
- methyllycaconitine binds to and results in decreased activity of [CHRNA4 protein binds to CHRNB2 protein] (PMID 14645658)
- methyllycaconitine inhibits the reaction [epibatidine binds to [CHRNA4 protein binds to CHRNB2 protein]] (PMID 14645658)
- methyllycaconitine results in decreased activity of [CHRNA4 protein binds to CHRNB2 protein] (PMID 14645658)
- methyllycaconitine binds to and results in decreased activity of CHRNA7 protein (PMID 10082212)
- [methyllycaconitine binds to and results in decreased activity of CHRNA7 protein] inhibits the reaction [Nicotine results in increased abundance of Epinephrine] (PMID 17498763)
- [methyllycaconitine binds to and results in decreased activity of CHRNA7 protein] inhibits the reaction [Nicotine results in increased expression of DBH mRNA] (PMID 17498763)
- [methyllycaconitine binds to and results in decreased activity of CHRNA7 protein] inhibits the reaction [Nicotine results in increased expression of TH mRNA] (PMID 17498763)
- [methyllycaconitine binds to and results in decreased activity of CHRNA7 protein] inhibits the reaction [Nicotine results in increased phosphorylation of MAPK1 protein] (PMID 18448488)
- [methyllycaconitine binds to and results in decreased activity of CHRNA7 protein] inhibits the reaction [Nicotine results in increased phosphorylation of MAPK3 protein] (PMID 18448488)
- [methyllycaconitine binds to and results in decreased activity of CHRNA7 protein] inhibits the reaction [Nicotine results in increased phosphorylation of STAT3 protein] (PMID 18448488)
- [methyllycaconitine binds to and results in decreased activity of CHRNA7 protein] which results in decreased expression of ITGA2B mRNA (PMID 21385097)
- [methyllycaconitine binds to and results in decreased activity of CHRNA7 protein] which results in decreased expression of ITGA2B protein (PMID 21385097)
- [methyllycaconitine binds to and results in decreased activity of CHRNA7 protein] which results in decreased expression of ITGB3 mRNA (PMID 21385097)
- [methyllycaconitine binds to and results in decreased activity of CHRNA7 protein] which results in decreased expression of ITGB3 protein (PMID 21385097)
- methyllycaconitine binds to and results in increased activity of CHRNA7 protein (PMID 17709503)
- [methyllycaconitine binds to and results in increased activity of CHRNA7 protein] which results in increased transport of Calcium (PMID 17709503)
- methyllycaconitine inhibits the reaction [[[1-(5-chloro-2,4-dimethoxyphenyl)-3-(5-methylisoxazol-3-yl)urea affects the activity of CHRNA7 protein] co-treated with [PNU-282987 binds to and results in increased activity of CHRNA7 protein]] results in increased uptake of Calcium] (PMID 21715663)
- methyllycaconitine inhibits the reaction [Bungarotoxins binds to CHRNA7 protein] (PMID 10216184)
- methyllycaconitine inhibits the reaction [Choline results in increased activity of CHRNA7 protein] (PMID 28395994)
- methyllycaconitine inhibits the reaction [desnitroimidacloprid results in increased activity of CHRNA7 protein] (PMID 34628512)
- methyllycaconitine inhibits the reaction [epibatidine binds to CHRNA7 protein] (PMID 21703337)
- methyllycaconitine inhibits the reaction [Nicotine binds to and results in increased activity of CHRNA7 protein] (PMID 12626641)
- methyllycaconitine inhibits the reaction [PNU-282987 binds to and results in increased activity of CHRNA7 protein] (PMID 21051662)
- methyllycaconitine inhibits the reaction [pozanicline binds to and results in increased activity of CHRNA7 protein] (PMID 9336329)
- methyllycaconitine promotes the reaction [[Nicotine results in increased activity of CHRNA7 protein] which results in increased transport of Calcium] (PMID 17709503)
- methyllycaconitine binds to and results in decreased activity of CHRNA9 protein (PMID 25282151)
- methyllycaconitine inhibits the reaction [4-(N-methyl-N-nitrosamino)-1-(3-pyridyl)-1-butanone results in increased expression of H2AX protein] (PMID 34784199)
- MAPK1 mutant form inhibits the reaction [methyllycaconitine results in increased expression of SRR protein] (PMID 24012499)
- methyllycaconitine inhibits the reaction [Varenicline results in increased phosphorylation of MAPK1 protein] (PMID 28842382)
- MAPK3 mutant form inhibits the reaction [methyllycaconitine results in increased expression of SRR protein] (PMID 24012499)
- methyllycaconitine inhibits the reaction [Varenicline results in increased phosphorylation of MAPK3 protein] (PMID 28842382)
- MTOR mutant form inhibits the reaction [methyllycaconitine results in increased expression of SRR protein] (PMID 24012499)
- methyllycaconitine inhibits the reaction [Nicotine results in increased expression of NTRK2 protein] (PMID 16790237)
- methyllycaconitine inhibits the reaction [SLURP1 protein results in increased abundance of Acetylcholine] (PMID 24365495)
- 2-(4-morpholinyl)-8-phenyl-4H-1-benzopyran-4-one inhibits the reaction [methyllycaconitine results in increased expression of SRR protein] (PMID 24012499)
- Cycloheximide inhibits the reaction [methyllycaconitine results in increased expression of SRR protein] (PMID 24012499)
- [methyllycaconitine co-treated with Egtazic Acid] results in increased expression of SRR protein (PMID 24012499)
- Sirolimus inhibits the reaction [methyllycaconitine results in increased expression of SRR protein] (PMID 24012499)
- U 0126 inhibits the reaction [methyllycaconitine results in increased expression of SRR protein] (PMID 24012499)
- methyllycaconitine inhibits the reaction [Nicotine inhibits the reaction [Lipopolysaccharides results in increased secretion of TNF mRNA]] (PMID 21606497)
- methyllycaconitine inhibits the reaction [[Nicotine co-treated with Lipopolysaccharides] results in increased expression of ZFP36 mRNA] (PMID 21606497)

Effects on cell and tissue processes:
- methyllycaconitine inhibits the reaction [Varenicline results in increased cell migration], in Human Umbilical Vein Endothelial Cells (PMID 28842382)
- [methyllycaconitine binds to and results in decreased activity of CHRNA7 protein] inhibits the reaction [Nicotine results in increased cell population proliferation], in HT29 Cells (PMID 17498763)
- methyllycaconitine inhibits the reaction [AR-R 17779 results in increased cell population proliferation], in Cell Line, Tumor (PMID 16790237)
- methyllycaconitine inhibits the reaction [Nicotine results in increased cell population proliferation], in Cell Line, Tumor (PMID 16790237)
- methyllycaconitine inhibits the reaction [Nicotine results in increased cell population proliferation], in Urinary Bladder, Epithelial Cells, Cell Line, Tumor (PMID 18448488)
- methyllycaconitine inhibits the reaction [SLURP1 protein results in decreased cell population proliferation], in T-Lymphocytes, Cell Line, Tumor (PMID 24365495)
- methyllycaconitine inhibits the reaction [Nicotine affects cellular calcium ion homeostasis], in Mesencephalon, Cell Line (PMID 33778899)
- methyllycaconitine analog affects the reaction [Cotinine affects cellular metabolic process], in Urinary Bladder, Cell Line, Tumor (PMID 31678612)
- methyllycaconitine inhibits the reaction [4-(N-methyl-N-nitrosamino)-1-(3-pyridyl)-1-butanone results in increased histone H3 acetylation], in A549 Cells (PMID 34784199)
- methyllycaconitine inhibits the reaction [4-(4-bromophenyl)-3a,4,5,9b-tetrahydro-3H-cyclopenta(c)quinoline-8-sulfonamide results in increased positive regulation of cytosolic calcium ion concentration], in Induced Pluripotent Stem Cells, Neurons, Cells, Cultured (PMID 25906356)
- methyllycaconitine inhibits the reaction [desnitroimidacloprid results in increased positive regulation of cytosolic calcium ion concentration], in Embryo, Mammalian, Neural Stem Cells, Cell Line (PMID 34628512)
- methyllycaconitine inhibits the reaction [[N-(1-azabicyclo(2.2.2)oct-3-yl)(5-(2-pyridyl)thiophene-2-carboxamide) co-treated with 1-(5-chloro-2,4-dimethoxyphenyl)-3-(5-methylisoxazol-3-yl)urea] results in increased positive regulation of cytosolic calcium ion concentration], in Induced Pluripotent Stem Cells, Neurons, Cells, Cultured (PMID 25906356)
- methyllycaconitine inhibits the reaction [APP protein modified form results in increased positive regulation of neuron death], in Neural Stem Cells, Cell Line, Tumor (PMID 25959067)
